L-proline biosynthesis in Mycolicibacterium gilvum (strain PYR-GCK) (Mycobacterium gilvum (strain PYR-GCK))

Class: Amino-acid biosynthesis

Sub-pathway: L-glutamate 5-semialdehyde from L-glutamate
Step 1 of 2: Glutamate 5-kinase, gene proB (Mflv_2638), UniProt A4T2J5, EC 2.7.2.11
  L-glutamate + ATP = L-glutamyl 5-phosphate + ADP [RHEA:14877]
  Location: Cytoplasm
  Function: Catalyzes the transfer of a phosphate group to glutamate to form L-glutamate 5-phosphate.
  Evidence for the pathway: by sequence model
Step 2 of 2: Gamma-glutamyl phosphate reductase, gene proA (Mflv_2644), UniProt A4T2I0, EC 1.2.1.41
  L-glutamate 5-semialdehyde + phosphate + NADP(+) = L-glutamyl 5-phosphate + NADPH + H(+) [RHEA:19541]
  Location: Cytoplasm
  Evidence for the pathway: by sequence model
